MNXR135009: Phosphocreatine transport in via proton symport

Reaction: PMF [side 1] + N-phosphocreatine [side 1] = PMF [side 2] + N-phosphocreatine [side 2]
Mass and charge balanced. Transport between compartments.
Compounds:
- PMF (MNXM01; mnx:PMF), H, charge 1, SMILES [H+]
- N-phosphocreatine (MNXM90130; chebi:58092), C4H8N3O5P, charge -2, SMILES CN(CC(=O)[O-])C(=[NH2+])NP(=O)([O-])[O-]

The same reaction in each source database:
- ModelSEED rxn05723 (Phosphocreatine transport in via proton symport): H+ [outside] + Phosphocreatine [outside] = H+ [inside] + Phosphocreatine [inside]
